Possible Homo sapiens genes, matched automatically to the figure's text: POLM, POLK, POLG

Caption: Model describing TLS across CPD in human cells. In human normal cells polη carries out efficient and relatively accurate TLS across CPD. In human XPV cells, TLS across CPD is performed by a back-up system in 2-polymerase reactions, in which polκ or polι perform insertion opposite the CPD, whereas polζ performs the extension step. This pathway is less efficient and more mutagenic than the polη-dependent pathway. A possible 3-polymerase mechanism is also presented. See text for details.
Paper: DNA polymerase ζ cooperates with polymerases κ and ι in translesion DNA synthesis across pyrimidine photodimers in cells from XPV patients. Omer Ziv, et al. Proc Natl Acad Sci U S A. 2009 Jul 14;106(28):11552-11557. PMC2710681, Fig. 4
Pathway figure: Model describing TLS across CPD in human cells
